probable phenazine biosynthesis protein (phzF1, PA4215)

Organism: Pseudomonas aeruginosa PAO1
Location: Cytoplasmic
General function: phenazine biosynthetic process, biosynthetic process
Specific function: catalytic activity